a 5'-end phospho-ribonucleoside in mRNA (cpd42932) in ModelSEED biochemistry

Formed in:
- H2O + a 5'-end NAD(+)-phospho-ribonucleoside in mRNA <=> NAD + H+ + a 5'-end phospho-ribonucleoside in mRNA (rxn54951)
- H2O + a 5'-end (N(7)-methyl 5'-triphosphoguanosine)-adenosine-phospho-ribonucleoside in mRNA <=> H+ + (N(7)-methyl 5'-triphospho-guanosine)-adenosine + a 5'-end phospho-ribonucleoside in mRNA (rxn54952)
- H2O + a 5'-end (N(7)-methyl 5'-triphosphoguanosine)-guanosine-phospho-ribonucleoside in mRNA <=> H+ + (N(7)-methyl 5'-triphospho-guanosine)-guanosine + a 5'-end phospho-ribonucleoside in mRNA (rxn54953)
- H2O + a 5'-end (N(7)-methyl 5'-triphosphoguanosine)-ribonucleoside-ribonucleotide in mRNA <=> H+ + a (N(7)-methyl 5'-triphospho-guanosine)-nucleoside + a 5'-end phospho-ribonucleoside in mRNA (rxn56201)
- H2O + a 5'-end (N(7)-methyl 5'-triphosphoguanosine)-ribonucleoside in mRNA <=> 2 H+ + 7-Methylguanosine 5'-diphosphate + a 5'-end phospho-ribonucleoside in mRNA (rxn56326)
- H2O + a 5'-end FAD-phospho-ribonucleoside in mRNA <=> FAD + H+ + a 5'-end phospho-ribonucleoside in mRNA (rxn56328)
- H2O + a 5'-end CoA-ribonucleoside in mRNA <=> H+ + Dephospho-CoA + a 5'-end phospho-ribonucleoside in mRNA (rxn56329)
- H2O + a 5'-end (N(2),N(2),N(7)-trimethyl 5'-triphosphoguanosine)-(ribonucleoside) in mRNA <=> 2 H+ + N(2),N(2),N(7)-trimethyl-GDP + a 5'-end phospho-ribonucleoside in mRNA (rxn56358)